Organism: Borreliella burgdorferi (strain ZS7) (Borrelia burgdorferi)

Sub-pathway: D-alanine from L-alanine
Step 1 of 1: Alanine racemase, gene alr (BbuZS7_0159), UniProt B7J192, EC 5.1.1.1
  L-alanine = D-alanine [RHEA:20249]
  Cofactors: pyridoxal 5'-phosphate
  Function: Catalyzes the interconversion of L-alanine and D-alanine. May also act on other amino acids.
  Evidence for the pathway: by sequence model

Pathway: D-alanine biosynthesis (amino-acid biosynthesis) in Borreliella burgdorferi (strain ZS7) (Borrelia burgdorferi).
